TRIM51BP (Homo sapiens): relations recorded in Comparative Toxicogenomics Database

TRIM51BP is affected by ethylparaben [PMID 37690743].